Thyroxine (T4) in serum, Decreased leads to Cognitive function, decreased
Key event relationship 403, AOP-Wiki
Upstream event: Thyroxine (T4) in serum, Decreased
Downstream event: Cognitive function, decreased

Taxa (evidence): rat (high), mouse (high), human (high), mammals (high), fish (high), Amphibia (moderate), Aves (moderate)
Life stages: During brain development (high)
Sex: Male (high), Female (high)

Part of:
- Inhibition of Thyroperoxidase and Subsequent Adverse Neurodevelopmental Outcomes in Mammals (AOP 42)
- XX Inhibition of Sodium Iodide Symporter and Subsequent Adverse Neurodevelopmental Outcomes in Mammals (AOP 65)
- Sodium Iodide Symporter (NIS) Inhibition and Subsequent Adverse Neurodevelopmental Outcomes in Mammals (AOP 134)
- AhR activation in the liver leading to Subsequent Adverse Neurodevelopmental Outcomes in Mammals (AOP 458)

Description:
Thyroid hormones (TH) are critical for normal development of the structure and function of the brain, including hippocampal development and cognitive function (Anderson et al., 2003; Bernal, 2007; Willoughby et al., 2014). Brain concentrations of T4 are dependent on transfer of T4 from serum, through the vascular endothelia, into astrocytes. In astrocytes, T4 is converted to T3 by deiodinase and subsequently transferred to neurons cellular membrane transporters. In the brain T3 controls transcription and translation of genes responsible for normal hippocampal structural and functional development. Clearly the brain circuitry controlling cognitive function is complex and is not solely accomplished by the functionality of the hippocampus. However, it is well documented that normal hippocampal structure and physiology are critical for the development of cognitive function. Thus, there is an indisputable indirect link between serum T4 and cognitive function.

Weight of evidence:
The weight of evidence for this indirect relationship is strong. Alterations in serum TH concentrations are very well correlated with adverse impacts on cognitive behaviors such as learning and memory. This includes a large amount of literature, from more than four decades of research, that links hypothyroidism and/or hypothyroxinemia with alterations in spatial cognitive function, a hippocampal dependent behavior. A number of reviews are cited below that are primarily from humans and rodents, but this indirect relationship has also been shown for a number of other species.
In humans, severe serum TH reductions that accompany congenital hypothyroidism dramatically impair brain function and lead to severe mental retardation. Lower global IQ scores, language delays and weak verbal skills, motor weakness, attentional deficits and learning impairments accompany low serum TH in children (Derksen-Lubsen and Verkerk 1996). Standard tests of IQ function in children born to mothers with even marginal hypothyoidism during pregnancy or in children with a defective thyroid gland who are then treated remain approximately 6 points below expected values. Selective deficits on visual spatial, motor, language, memory and attention tests are observed, the exact phenotype largely dependent on the developmental window over which the insufficiency occurred and the severity of the hormone deficit (Mirabella et al. 2000; Rovet 2002; Zoeller and Rovet 2004; Willoughby et al 2014). Indeed, this link is recognized as being so clinically important that T4 and TSH are monitored in all newborns in the US.
In rodent models, reductions in serum TH induced by TPO inhibitors such as MMI and PTU, when induced during development, lead to a variety of neurobehavioral impairments. These impairments can occur in the sensory, motor, and cognitive domains. The specific phenotype is dependent on both the window of exposure, the duration of exposure, and the severity of the hormone reduction (Zoeller and Rovet, 2004). This includes more than four decades of work linking serum TH changes to alterations in hippocampal-dependent spatial behaviors (Akaike et al., 2004; Axelstand etal., 2008; Brosvic et al; Kawada et al, 1988; Friedhoff et al, 2000; Gilbert and Sui, 2006; Gilbert et al., 2016; Gilbert, 2011).

Biological plausibility:
The biological plausibility of this KER is rated as strong. The relationship is consistent with the known biology of how the relationship between serum TH concentrations, brain TH concentrations, and TH control of brain development.

Empirical evidence:
Empirical support for this KER is rated as strong. Empirical data from studies that measure serum TH concentrations and then assess alterations in cognitive function, including hippocampal dependent behaviors, is vast. The qualitative relationship between reduced serum hormone levels and adverse cognitive outcomes is well accepted in endocrinology, as well as developmental neuroendocrinology. Indeed, the relationship between serum T4 and T3 levels and adverse neurodevelopmental outcomes (e.g., IQ loss in children) is beyond reproach.
Temporal Evidence: The temporal nature of this KER is developmental (Seed et al., 2005). It is a well-recognized fact that there are critical developmental windows for disruption of the serum THs that result in cognitive function. In humans, hormone insufficiency that occurs in mid-pregnancy due to maternal drops in serum hormone, and that which occurs in late pregnancy due to disruptions in the fetal thyroid gland lead to different patterns of cognitive impairment (Zoeller and Rovet, 2004). In animal models, deficits in hippocampal-dependent cognitive tasks result from developmental, but not adult hormone deprivation (Gilbert and Sui, 2006; Gilbert et al., 2016; Axelstad et al, 2009; Gilbert, 2011; Opazo et al., 2008). Replacement studies have demonstrated that varying adverse neurobehavioral outcomes, including cognitive function, can be reduced or eliminated if T4 (and/or T3) treatment is given during the critical windows (e.g., Kawada et al., 1988; Goldey and Crofton, 1998; Reid et al., 2007).
Dose-Response Evidence: An increasing amount of literature is now available that provides clear evidence of the ‘dose-response’ nature of this KER. Most research over that last 40 years has employed high doses of chemicals, or chemicals plus thyroidectomies, that results in severe depletion of circulating thyroid hormones. More recently, researchers produced graded degrees of TH insufficiency in dams and pups by administering varying doses of chemicals and have correlated them to the dose-dependency of the observed effects. This work has provided increased confidence in the relationship between serum TH decrements and a variety of neurodevelopmental impairments, and also to the specificity of the observed effects on brain development that is directly mediated by TH insufficiency (Goldey et al., 1995; Crofton, 2004; Gilbert and Sui, 2006; Gilbert, 2011; Bastian et al., 2014; Royland et al., 2008; Sharlin et al., 2008).

Uncertainties and inconsistencies:
There are no inconsistencies in this KER, but there are some remaining uncertainties. It is widely accepted that changes in serum THs during development will result in alterations in behavior controlled by the hippocampus. This has been repeatedly demonstrated in animal models and in humans. A major uncertainty is the precise relationship between the degree, timing and duration of serum TH changes that leads to these behavioral deficits.
Inconsistencies may also exist for chemicals other than classical TPO inhibitors that may reduce serum TH and induce impairments in cognitive function, but through action on other endocrine systems, or via direct action on the brain in the absence of an intervening endocrine action.

Response-response relationship:
Except for a quantitative relationship between serum T4 and hearing loss in rodents (Crofton, 2004), there are no other reports of development of quantitative predictive models linking serum TH and adverse neurological outcomes. Insufficient data exist to develop a quantitative predictive model of adverse cognitive outcomes from serum TH concentrations. However, evidence from human studies suggests that decreases as low as 25% in serum T4 in pregnant women will yield small decrements in IQ in children (e.g., Haddow et al., 1995). Since publication of this seminal paper, several reports have appeared providing supportive if not direct confirmatory data on the association of reductions in maternal or early postnatal serum TH and adverse neurodevelopmental outcomes (e.g., Rovet and Willoughby, 2010, Wheeler et al., 2011, Willoughby et al., 2014, Wheeler et al., 2015; Pop et al., 1999, Pop et al., 2003, Kooistra et al., 2006, Henrichs et al., 2010, Korevaar et al., 2016). Based on these data, regulatory authorities have used 10 and/or 20% changes in serum T4 as a point of departure for hazard assessments in rodent studies (EPA, 2011).

Taxonomic applicability:
Taxonomic: There is a plethora of data supporting this KER in rats, mice, and humans.
According to the evaluation of the empirical taxonomic domain of applicability (tDOA) of an adverse outcome pathway network for thyroid hormone system disruption (THSD) by Haigis et al., 2023, the level of confidence for a linkage between THSD and developmental neurotoxicity (DNT) in general was considered high for mammals and fish and moderate for amphibians and birds. However, evidence specifically linking THSD to decreased cognitive function in nonmammalian vertebrates is generally missing. No empirical evidence linking THSD to decreased cognitive function was found for reptiles, but this taxon is considered part of the plausible tDOA based on the evaluation by Haigis et al., 2023. Scientific inference and the presence of comparable neurological structures indicate that decreased cognitive function can plausibly be measured and is plausibly linked to THSD (Hussan et al., 2022, Naumann et al., 2015, Rivera and Lock, 2008).

References:
Akaike M, Kato N, Ohno H, Kobayashi T (1991) Hyperactivity and spatial maze learning impairment of adult rats with temporary neonatal hypothyroidism. Neurotoxicol Teratol 13:317-322.
Anderson GW, Schoonover CM, Jones SA (2003) Control of thyroid hormone action in the developing rat brain. Thyroid 13:1039-56.
Axelstad M, Hansen PR, Boberg J, Bonnichsen M, Nellemann C, Lund SP, Hougaard KS, Hass U. Developmental neurotoxicity of propylthiouracil (PTU) in rats: relationship between transient hypothyroxinemia during development and long-lasting behavioural and functional changes. Toxicol Appl Pharmacol. 2008 Oct 1;232(1):1-13
Bastian TW, Prohaska JR, Georgieff MK, Anderson GW (2014) Fetal and neonatal iron deficiency exacerbates mild thyroid hormone insufficiency effects on male thyroid hormone levels and brain thyroid hormone-responsive gene expression. Endocrinology 155:1157-1167.
Bernal J. 2007. Thyroid hormone receptors in brain development and function. Nature clinical practice Endocrinology & metabolism. 3:249-259.
Brosvic GM, Taylor JN, Dihoff RE. (2002). Influences of early thyroid hormone manipulations: delays in pup motor and exploratory behavior are evident in adult operant performance. Physiol Behav. Apr 15;75(5):697-715.
Crofton KM. Developmental disruption of thyroid hormone: correlations with hearing dysfunction in rats. Risk Anal. 2004 Dec;24(6):1665-71.
Derksen-Lubsen, G. and P. H. Verkerk (1996). "Neuropsychologic development in early treated congenital hypothyroidism: analysis of literature data." Pediatr Res 39(3): 561-6.
EPA (2011) FIFRA Scientific Advisory Panel Consultation, Integrated Approaches to Testing and Assessment Strategy:Use of New Computational and Molecular Tools, US Environmental Protection Agency, Office of Pesticide Programs, Washington DC May 24-26, 2011.
Friedhoff AJ, Miller JC, Armour M, Schweitzer JW, Mohan S. Role of maternal biochemistry in fetal brain development: effect of maternal thyroidectomy on behaviour and biogenic amine metabolism in rat progeny. Int J Neuropsychopharmacol. 2000 Jun;3(2):89-97.
Gilbert ME. Impact of low-level thyroid hormone disruption induced by propylthiouracil on brain development and function. Toxicol Sci. 2011;124(2):432-445.
Gilbert ME, Sui L. Dose-dependent reductions in spatial learning and synaptic function in the dentate gyrus of adult rats following developmental thyroid hormone insufficiency. Brain Res. 2006 Jan 19;1069(1):10-2
Gilbert ME, Sanchez-Huerta K, Wood C (2016) Mild Thyroid Hormone Insufficiency During Development Compromises Activity-Dependent Neuroplasticity in the Hippocampus of Adult Male Rats. Endocrinology 157:774-787.
Goldey ES, Kehn LS, Rehnberg GL, Crofton KM. Effects of developmental hypothyroidism on auditory and motor function in the rat. Toxicol Appl Pharmacol. 1995 Nov;135(1):67-76.
Goldey ES, Crofton KM. (1998) Thyroxine replacement attenuates hypothyroxinemia, hearing loss, and motor deficits following developmental exposure to Aroclor 1254 in rats. Toxicol Sci. 45:94-105.
Haddow, J. E., G. E. Palomaki, et al. (1999). "Maternal thyroid deficiency during pregnancy and subsequent neuropsychological development of the child." N Engl J Med 341(8): 549-55.
Haigis A-C., Vergauwen L., LaLone C.A., Villeneuve D.L., O'Brien J.M., Knapen D. (2023). Cross-species applicability of an adverse outcome pathway network for thyroid hormone system disruption. Toxicol Sci. 195, 1-27.
Henrichs J, Bongers-Schokking JJ, Schenk JJ, Ghassabian A, Schmidt HG, Visser TJ, Hooijkaas H, de Muinck Keizer-Schrama SM, Hofman A, Jaddoe VV, Visser W, Steegers EA, Verhulst FC, de Rijke YB, Tiemeier H (2010) Maternal thyroid function during early pregnancy and cognitive functioning in early childhood: the generation R study. J Clin Endocrinol Metab 95:4227-4234.
Hussan, M. T., Sakai, A., and Matsui, H. (2022). Glutamatergic pathways in the brains of turtles: A comparative perspective among reptiles, birds, and mammals. Front. Neuroana. 16, 937504.
Kawada J, Mino H, Nishida M, Yoshimura Y. (1988) An appropriate model for congenital hypothyroidism in the rat induced by neonatal treatment with propylthiouracil and surgical thyroidectomy: studies on learning ability and biochemical parameters. Neuroendocrinology. 47:424-30.
Kooistra L, Crawford S, van Baar AL, Brouwers EP, Pop VJ (2006) Neonatal effects of maternal hypothyroxinemia during early pregnancy. Pediatrics 117:161-167.
Korevaar TI, Muetzel R, Medici M, Chaker L, Jaddoe VW, de Rijke YB, Steegers EA, Visser TJ, White T, Tiemeier H, Peeters RP (2016) Association of maternal thyroid function during early pregnancy with offspring IQ and brain morphology in childhood: a population-based prospective cohort study. Lancet Diabetes Endocrinol 4:35-43.
Mirabella, G., D. Feig, et al. (2000). "The effect of abnormal intrauterine thyroid hormone economies on infant cognitive abilities." J Pediatr Endocrinol Metab 13(2): 191-4.
Naumann, R. K., Ondracek, J. M., Reiter, S., Shein-Idelson, M., Tosches, M. A., Yamawaki, T. M., and Laurent, G. (2015). The reptilian brain. Curr. Biol. 25, R317–R321.
Opazo MC, Gianini A, Pancetti F, Azkcona G, Alarcón L, Lizana R, Noches V, Gonzalez PA, Marassi MP, Mora S, Rosenthal D, Eugenin E, Naranjo D, Bueno SM, Kalergis AM, Riedel CA (2008), Maternal hypothyroxinemia impairs spatial learning and synaptic nature and function in the offspring. Endocrinology 149:5097-5106.
Pop VJ, Brouwers EP, Vader HL, Vulsma T, van Baar AL, de Vijlder JJ (2003) Maternal hypothyroxinaemia during early pregnancy and subsequent child development: a 3-year follow-up study. Clin Endocrinol (Oxf) 59:282-288.
Pop VJ, Kuijpens JL, van Baar AL, Verkerk G, van Son MM, de Vijlder JJ, Vulsma T, Wiersinga WM, Drexhage HA, Vader HL (1999) Low maternal free thyroxine concentrations during early pregnancy are associated with impaired psychomotor development in infancy. Clin Endocrinol (Oxf) 50:149-155
Reid RE, Kim EM, Page D, O'Mara SM, O'Hare E. Thyroxine replacement in an animal model of congenital hypothyroidism.Physiol Behav. 2007 91(2-3):299-303. Epub 2007 Mar 15.
Rivera, S., and Lock, B. (2008). The reptilian thyroid and parathyroid glands. Vet. Clin. North Am. Exot. Anim. Pract. 11, 163–175, viii.
Rovet, J. F. (2002). Congenital hypothyroidism: an analysis of persisting deficits and associated factors." Child Neuropsychol 8(3): 150-62.
Royland JE, Parker JS, Gilbert ME. 2008a. A genomic analysis of subclinical hypothyroidism in hippocampus and neocortex of the developing rat brain. Journal of neuroendocrinology. Dec;20:1319-1338.
Sharlin DS, Tighe D, Gilbert ME, Zoeller RT (2008) The balance between oligodendrocyte and astrocyte production in major white matter tracts is linearly related to serum total thyroxine. Endocrinology 149:2527-2536.
Willoughby KA, McAndrews MP, Rovet J. Effects of maternal hypothyroidism on offspring hippocampus and memory. Thyroid, 2014;24:576-584.
Zoeller RT, Rovet J. Timing of thyroid hormone action in the developing brain: clinical observations and experimental findings. J Neuroendocrinol. 2004 Oct;16(10):809-18.